protocadherin-15
KEGG ortholog K16500
Symbol: PCDH15, USH1F

Pathways:
* Cadherin signaling (map04519)

Diseases:
* Deafness, autosomal recessive (H00605)
* Usher syndrome (H00779)

Functional classification:
* KEGG Orthology (KO) > Brite Hierarchies > Protein families: signaling and cellular processes > Cilium and associated proteins
* KEGG Orthology (KO) > Brite Hierarchies > Protein families: signaling and cellular processes > Cell adhesion molecules
* Cilium and associated proteins > Primary cilia and associated proteins > USH complex and associated proteins
* Cell adhesion molecules > Cadherins > Protocadherins

Genes in model organisms:
* Homo sapiens (human): PCDH15
* Mus musculus (house mouse): Pcdh15
* Drosophila melanogaster (fruit fly): Cad99C
* Rattus norvegicus (rat): Pcdh15
* Danio rerio (zebrafish): pcdh15a, pcdh15b

References:
* Alagramam KN et al. Mutations in the novel protocadherin PCDH15 cause Usher syndrome type 1F. Hum Mol Genet 10:1709-18 (2001) doi:10.1093/hmg/10.16.1709
